Pathway: UMP biosynthesis via de novo pathway
Organism: Clostridium botulinum (strain Hall / ATCC 3502 / NCTC 13319 / Type A)

Class: Pyrimidine metabolism

Sub-pathway: (S)-dihydroorotate from bicarbonate
Step 2 of 3: Aspartate carbamoyltransferase catalytic subunit, gene pyrB (CBO3241), UniProt A5I6X1, EC 2.1.3.2
  carbamoyl phosphate + L-aspartate = N-carbamoyl-L-aspartate + phosphate + H(+) [RHEA:20013]
  Evidence for the pathway: by sequence model

Sub-pathway: UMP from orotate
Step 1 of 2: Orotate phosphoribosyltransferase, gene pyrE (CBO3235), UniProt A5I6W5, EC 2.4.2.10
  orotidine 5'-phosphate + diphosphate = orotate + 5-phospho-alpha-D-ribose 1-diphosphate [RHEA:10380]
  Cofactors: Mg(2+)
  Function: Catalyzes the transfer of a ribosyl phosphate group from 5-phosphoribose 1-diphosphate to orotate, leading to the formation of orotidine monophosphate (OMP).
  Evidence for the pathway: by sequence model
Step 2 of 2: Orotidine 5'-phosphate decarboxylase, gene pyrF (CBO3238), UniProt A5I6W8, EC 4.1.1.23
  orotidine 5'-phosphate + H(+) = UMP + CO2 [RHEA:11596]
  Evidence for the pathway: by sequence model
